# CcpA regulon

Organism: Bacillus subtilis 168
Source: DBTBS 4.1
Positions: relative to the transcription start

also called AlsA; common repressor in catabolite repression (CR) but may act as a positive regulator of genes involved in excretion of excess carbon; its binding site is called CRE; it binds to fructose-1,6-bisphosphate and HPr

Activated targets (9):
- ackA, acetate kinase: SigA promoter, site TGTAAGCGTTCATCA at -124:-110, Grundy FJ, et al. (1993): DB DP; SigA promoter, site GACTTCTTATTGTAAGCGTTATCAATACGCAAGT at -74:-41, Grundy FJ, et al. (1993): DB DP
Operon alsSD
  - alsS, alpha-acetolactate synthase: SigA promoter, Renna MC, et al. (1993): DB
Operon ilvBHC-leuABCD
  - ilvB, acetohydroxy-acid synthase (large subunit): SigA promoter, site TGTACCAATAATGAAAGCGTATACAATATAGATTGATTAATCAAAATTGTCTAA at -106:-53, Tojo S, et al. (2005): FT; Shivers RP, et al. (2005): FT; kdgRKAT kdgA None Negative 2323226..2323248 None ATTATGGAAGCGCTGACATTCGG Miwa Y, et al. (2000): RG; lcfA-ysiAB-etfBA lcfA None Negative 2919898..2919920 None AAAATGAAAACGTTATCAATAGT Miwa Y, et al. (2000): RG
  - ilvH, acetohydroxy-acid synthase (small subunit)
  - ilvC, acetohydroxy-acid isomeroreductase (NADP-dependent)
  - leuA, 2-isopropylmalate synthase
  - leuB, 3-isopropylmalate dehydrogenase
  - leuC, 3-isopropylmalate dehydratase (large subunit)
  - leuD, 3-isopropylmalate dehydratase (small subunit)

Repressed targets (39):
Operon acoABCL
  - acoA, acetoin dehydrogenase E1 component (TPP-dependent alpha subunit): SigL promoter, site AAAATGTAAGCGTTTGCTTTTTC at +459:+481, Miwa Y, et al. (2000): RG; acoR-sspH acoR None Negative 883687..883712 None ATTGTTGAAAGCGCTTTATTTTTCCC Ali NO, et al. (2001): FT
- acsA, acetyl-CoA synthetase: SigA promoter, site TGAAAGCGTTACCA at +38:+51, Grundy FJ, et al. (1994): DB SDM
Operon acuABC
  - acuA, protein acetyltransferase (acetylates AcsA): SigA promoter, site TGAAAACGCTTTAT at -33:-20, Grundy FJ, et al. (1994): DB SDM
  - acuB, component of the acetyl-coenzyme A synthetase regulation pathway
  - acuC, protein deacetylase (regulates AcsA activity)
- amyE, alpha-amylase: SigA promoter, site TAAATGTAAGCGTTAACAAAATTC at -7:+17, Kim JH, et al. (1995): GS FT; Kim JH, et al. (2005): PE FT
Operon araABDLMNPQ-abfA
  - araA, L-arabinose isomerase: SigA promoter, site CTTTTGTATTTGAAAGCGTTTTATTTTATGAGAA at +50:+83, Inacio JM, et al. (2003): RG NB; araABDLMNPQ-abfA araB None Negative 2946674..2946696 None TCAATGAAAACGATTACAAAGGA Miwa Y, et al. (2000): RG
- araE, arabinose-related compounds permease: SigA promoter, site TGAAAACGCTTTAC at +67:+80, Inacio JM, et al. (2003): RG NB
Operon bglPH-yxiE
  - bglP, phosphotransferase system (PTS) beta-glucoside-specific enzyme IIBCA component: SigA promoter, site AAAATGAAAGCGTTGACATCTCACGAATCTAGTGCTAAAGTATACCTACA at -47:+3, Kruger S, et al. (1996): RO DP; licT-bglS bglS SigA Negative 4012590..4012603 None AGAAAACGCTTTCA Kruger S, et al. (1993): SDM DB
  - bglH, aryl-phospho-beta-d-glucosidase
  - yxiE, phosphate starvation protein (universal stress protein A family)
Operon ykuJK-ykzF-ykuL-ccpC
  - ccpC, transcriptional repressor of citB and citZ: SigA promoter, site GAAAAAAGAAAGCGCATACATA at -81:-60, Kim HJ, et al. (2002): GS FT
Operon citM-yflN
  - citM, transporter of divalent metal ions/citrate complexes: SigA promoter, site AAAATGTAAGCGGATTCATTTAA at +37:+59, Miwa Y, et al. (2000): RG
Operon citZ-icd-mdh
  - citZ, citrate synthase II: SigA promoter, site AATGTAAGCATTTTCTTT at +80:+97, Kim HJ, et al. (2002): PE DB RG SDM GS
Operon cydABCD
  - cydA, cytochrome bb' ubiquinol oxidase (subunit I): SigA promoter, site CTTTATTTTTGAAATGAATCGTTGTAAAGT at -8:-37, Puri-Taneja A, et al. (2007): RG FT
Operon dctSRP
  - dctP, C4-dicarboxylate transport protein: SigA promoter, site TCATAAACTTCCCCAGACTGTATGAAAACGCTATCATTCTAGTAAGAAAG at -43:+7, Miwa Y, et al. (2000): RG; Asai K, et al. (2000): DP RG DB
Operon deoR-dra-nupC-pdp
  - dra: SigA promoter, site GCTTTGAAACCGCATACACAAAA at +62:+84, Miwa Y, et al. (2000): RG; galKT galT None Negative 3920402..3920424 None CGAATGGAAGCGGATACAGATAC Miwa Y, et al. (2000): RG
  - nupC, pyrimidine-nucleoside Na+(H+) cotransporter
  - pdp, pyrimidine-nucleoside phosphorylase
Operon glpFK
  - glpF, glycerol permease: SigA promoter, site GATTGACACCGCTTTCATG at -37:-19, Darbon E, et al. (2002): RG FT
  - glpK, glycerol kinase (sn-glycerol-3-phosphate generating)
Operon gntRKPZ
  - gntR, transcriptional regulator (GntR-gluconate): SigA promoter, site TGATTGAAAGCGGTACCATTTTA at +138:+160, Miwa Y, et al. (1993): SDM S1 HB; Chauvaux S, et al. (1998): DB RG; Miwa Y, et al. (2000): RG; Kim JH, et al. (2005): FT
Operon hut
  - hutP, transcriptional antiterminator: SigA promoter, site GTTAATAGTTATCA at +2:+15, Wray LV Jr, et al. (1994): SDM DP; SigA promoter, site TGAAACCGCTTCCA at +203:+216, Wray LV Jr, et al. (1994): SDM DP
Operon levDEFG-sacC
  - levD, phosphotransferase system (PTS) fructose-specific enzyme IIA component: SigL promoter, site TGAAAACGCTTAACA at -50:-36, Martin-Verstraete I, et al. (1995): SDM DB
Operon licBCAH
  - licB, phosphotransferase system (PTS) lichenan-specific enzyme IIB component: SigA promoter, site CTGAGTGTTTATGAAAGCGATTTCATAATATGATGATAGCAACAGC at -40:+6, Tobisch S, et al. (1999): RG; Tobisch S, et al. (1997): HM
Operon malA-yfiA-malP
  - malA, 6-phospho-alpha-glucosidase: SigA promoter, site TGGAATTGTAAACGTTATCAAGGAGGT at -7:+20, Yamamoto H, et al. (2001): RG PE SDM
Operon mmgABCDE-yqiQ
  - mmgA, degradative acetoacetyl-CoA thiolase: SigE promoter, site TGTAAGCGCTGTCT at +15:+28, Bryan EM, et al. (1996): SDM DB
Operon mmsA-iolBCDEF-idh-iolHI-fbaB
  - mmsA: SigA promoter, site TTTTTGAAAGCGTTTAATTCTTGGCTTG at +83:+110, Miwa Y, et al. (2000): DP SDM; mmsA-iolBCDEF-idh-iolHI-fbaB iolB None Negative 4082159..4082181 None GAAATGAAAACGTTGTCATCGTT Miwa Y, et al. (2000): RG; yxkF-msmX msmX None Negative 3985246..3985268 None TATAAGAAAGCGTTTACAATAAC Miwa Y, et al. (2000): RG
Operon phoPR
  - phoP, two-component response regulator: SigA promoter, site TTTACTATAAATGAAAGCGCTATCATAAAC at +5:+34, Puri-Taneja A, et al. (2005): DB RG SDM GS FT
  - phoR, two-component sensor histidine kinase
- pta, phosphotransacetylase: SigA promoter, site TTTTTTATGAAAGCGCTATAATGAAAGTTGGCTGT at -70:-35, Presecan-Siedel E, et al. (1999): FT; SigA promoter, site ATGCTAGTAAAAGAAAGCGTTTTTGTAACTTTTTGAGGAG at -11:+29, Presecan-Siedel E, et al. (1999): FT
Operon rbsRKDACB
  - rbsR, ribose operon repressor (LacI family, D-ribose): SigA promoter, site AATCTATCTATGTAAACGGTTACATAAACAAGGA at -11:+23, Woodson K, et al. (1994): PE; sigL sigL None Negative 3513217..3513250 None AAAAAATGGAAAACGCTTTCAGTAGAGACGGGAA Choi SK, et al. (2005): SDM
Operon trePAR
  - treP, phosphotransferase system (PTS) trehalose-specific enzyme IIBC component: SigA promoter, site GCTGTGAAAACGCTTGCAGATAT at +362:+384, Miwa Y, et al. (2000): RG
Operon uxaC-yjmBCD-uxuA-yjmF-exuTR-uxaBA
  - uxaC, galacturonate isomerase: SigA promoter, site CAAATGAAAGCGTTATCAAATGT at +218:+240, Miwa Y, et al. (2000): RG
Operon xylAB
  - xylA, xylose isomerase: SigA promoter, site AACTATTTTGGAAGCGCAAACAAAGTGGTT at +132:+161, Gartner D, et al. (1988): RG; Jacob S, et al. (1991): RG DP; Kraus A, et al. (1994): SDM DP RG; Chauvaux S, et al. (1998): DB RG; Kim JH, et al. (2005): PE FT
Operon xynPB
  - xynP, H+-xyloside symporter: SigA promoter, site TGTTTTGAAAGCGCTTTTATAAAA at +219:+242, Lindner C, et al. (1994): DB HB HM RG; Galinier A, et al. (1999): DP RG FT; ydhO ydhO None Negative 627939..627961 None GACTTGGAAGCGGTATCATTCCA Miwa Y, et al. (2000): RG; yobO yobO None Negative 2077380..2077402 None TTAATGTAAGCGGATTCACAGCG Miwa Y, et al. (2000): RG
  - xynB, xylan beta-1,4-xylosidase
Operon yxjC-scoAB-yxjF
  - yxjC, putative acid metabolite permease: SigE promoter, site TTTTTGTAAACGCTTTCTAGTTC at +32:+54, Miwa Y, et al. (2000): RG; yxkJ yxkJ None Negative 3979777..3979799 None CAATTGCAAACGGATACAATTCA Miwa Y, et al. (2000): RG
Operon gmuBACDREFG
  - gmuB, oligo-alpha-mannoside phosphotransferase system enzyme IIB: SigA promoter, Sadaie Y, et al. (2008): DB RG

Regulator gene: transcriptional regulator of catabolite repression (Lacl family)
Factor type: LacI family
Consensus sequence: WTGNAANCGNWNNCW
